Apoptotic signaling through the tumor necrosis factor (TNF)-related apoptosis-inducing ligand (TRAIL) pathway
Nanoparticles for Immune Cytokine TRAIL-Based Cancer Therapy. Pedro P.G. Guimarães, et al. ACS Nano. 2018 Feb 27;12(2):912-931. PMC5834400, F1

Apoptotic signaling through the tumor necrosis factor (TNF)-related apoptosis-inducing ligand (TRAIL) pathway. Binding of TRAIL to TRAIL receptor 1 (TRAILR1 or D4) or TRAILR2/DR5 results in receptor oligomerization and recruitment of FAS-associated protein with death domain (FADD) and caspase 8 to form a functional death-inducing signaling complex (DISC). Upon DISC formation, caspase 8 is cleaved and activated, which in turn can cleave and activate caspase 3 and the BH3-only protein BID. Active, cleaved BID (tBID) can bind to pro-apoptotic Bax and Bak, resulting in mitochondrial membrane permeabilization and release of mitochondrial proteins cytochrome c and DIABLO. Cytochrome c, apoptotic protease-activating factor 1 (APAF1), and caspase 9 combine with ATP to form a functional apoptosome that results in cleavage and activation of caspase 9, which can then cleave caspase 3. DIABLO suppresses the caspase-inhibitory activities of inhibitor of apoptosis proteins. Caspase 3 can cleave a large number of intracellular targets, resulting in the morphological and biochemical hallmarks of apoptosis. Caspase 3 can also cleave and activate caspase 8, thereby amplifying the apoptotic signal. Reprinted with permission from ref . Copyright 2016 Nature.

Automatic matches of the figure's words to Homo sapiens gene names (unchecked): FADD, BID, CFLAR, BCL2, BAX, DIABLO
